Equation: a 3-(acyloxy)acyl derivative of bacterial toxin + H2O = a 3-hydroxyacyl derivative of bacterial toxin + a fatty acid + H(+)
Left side:
- a 3-(acyloxy)acyl derivative of bacterial toxin [3-(acyloxy)acyl group]: CHEBI:136853; formula C4H3O3R3, charge 0; SMILES [1*]C(=O)CC([2*])OC([3*])=O
- H2O [water]: CHEBI:15377; formula H2O, charge 0; SMILES O
Right side:
- a 3-hydroxyacyl derivative of bacterial toxin [3-hydroxyacyl derivative of bacterial toxin]: CHEBI:140675; formula C3H4O2R2, charge 0; SMILES *C(=O)CC(*)O
- a fatty acid [fatty acid anion]: CHEBI:28868; formula CO2R, charge -1; SMILES *C(=O)[O-]
- H(+) [hydron]: CHEBI:15378; formula H, charge 1; SMILES [H+]
Reaction SMILES (left to right): [1*]C(=O)CC([2*])OC([3*])=O.[H]O[H]>>*C(=O)CC(*)O.*C(=O)[O-].[H+]
Status: approved, chemically balanced.

Enzymes curated in Swiss-Prot (5 proteins, 5 organisms):
- Bordetella bronchiseptica (strain ATCC BAA-588 / NCTC 13252 / RB50) (Alcaligenes bronchisepticus): pagL (Q7WD07; experimental; PMID:21764941)
- Homo sapiens (Human): AOAH (P28039; experimental; PMID:1883828, PMID:29343645, PMID:8089145)
- Pseudomonas aeruginosa (strain ATCC 15692 / DSM 22644 / CIP 104116 / JCM 14847 / LMG 12228 / 1C / PRS 101 / PAO1): pagL (Q9HVD1; experimental; PMID:15611102, PMID:16352835, PMID:16632613)
- Mus musculus (Mouse): Aoah (O35298; curator inference; PMID:12810692, PMID:15155618, PMID:17322564, PMID:18779055, PMID:19860560)
- Oryctolagus cuniculus (Rabbit): AOAH (O18823; by similarity)

Literature: PMID:1883828, PMID:15611102, PMID:21764941, PMID:16352835, PMID:16632613, PMID:1577781, PMID:2398058

Enzyme classification: EC 3.1.1.77, acyloxyacyl hydrolase
Gene Ontology function: GO:0050528 acyloxyacyl hydrolase activity
Cross-references: MetaCyc 3.1.1.77-RXN
Rhea entry RHEA:12032.
